Causal activity model. Organism: Mus musculus.

1. activity of Comt [mutant phenotype: PMID 22169008]
   is causally upstream of or within response to angiotensin [mutant phenotype: PMID 22169008]

2. activity of Ddc [mutant phenotype: PMID 22169008]
   is causally upstream of or within gene expression [mutant phenotype: PMID 22169008]

3. activity of Comt [mutant phenotype: PMID 22169008]
   is causally upstream of or within gene expression [mutant phenotype: PMID 22169008]

4. activity of Comt [mutant phenotype: PMID 22169008]
   is causally upstream of or within renal albumin absorption [mutant phenotype: PMID 22169008]

5. activity of Comt [mutant phenotype: PMID 22169008]
   is causally upstream of or within response to wounding [mutant phenotype: PMID 22169008]

6. activity of Comt [mutant phenotype: PMID 22169008]
   is causally upstream of or within response to dopamine [mutant phenotype: PMID 22169008]

Gene products: Comt, Ddc

Model: Comt, Ddc mouse PMID:22169008